Curated chemical-gene interactions, Comparative Toxicogenomics Database
Organism: Homo sapiens

Interactions in context:
- the compound inhibits the reaction [Tetrachlorodibenzodioxin results in increased activity of AHR protein] (PMID 29191726)
- the compound inhibits the reaction [Tetrachlorodibenzodioxin results in increased expression of CYP1A1 mRNA] (PMID 29191726)
- CYP1A2 protein results in increased hydroxylation of the compound (PMID 19920071)
- CYP1A2 protein results in increased susceptibility to the compound (PMID 32853702)
- CYP2A6 protein results in increased hydroxylation of the compound (PMID 19920071)
- CYP2E1 protein results in increased hydroxylation of the compound (PMID 19920071)

Effects on cell and tissue processes:
- [CYP1A2 protein results in increased susceptibility to the compound] which results in increased micronucleus organization, in Hep G2 Cells (PMID 32853702)

Compound: estragole (MeSH C007633)
